MNXR169099: reaction in the MetaNetX namespace

Reaction: 2 oxidized [2Fe-2S]-[ferredoxin] (MNXM1089881) + epothilone A (MNXM1104581) + H2O (WATER) = 2 reduced [2Fe-2S]-[ferredoxin] (MNXM1089882) + O2 (MNXM735438) + epothilone C (MNXM737647)
Not balanced or not checked.

The same reaction in each source database:
- Rhea 47804: epothilone C + 2 reduced [2Fe-2S]-[ferredoxin] + O2 + 2 H(+) = epothilone A + 2 oxidized [2Fe-2S]-[ferredoxin] + H2O
